Organism: Ruegeria sp. (strain TM1040) (Silicibacter sp.)

Sub-pathway: D-ribose 5-phosphate from D-ribulose 5-phosphate (non-oxidative stage)
Step 1 of 1: Ribose-5-phosphate isomerase A, gene rpiA (TM1040_1960), UniProt Q1GF74, EC 5.3.1.6
  aldehydo-D-ribose 5-phosphate = D-ribulose 5-phosphate [RHEA:14657]
  Evidence for the pathway: by sequence model

Sub-pathway: D-glyceraldehyde 3-phosphate and beta-D-fructose 6-phosphate from D-ribose 5-phosphate and D-xylulose 5-phosphate (non-oxidative stage)
Step 2 of 3: Transaldolase, gene tal (TM1040_2379), UniProt Q1GE05, EC 2.2.1.2
  D-sedoheptulose 7-phosphate + D-glyceraldehyde 3-phosphate = D-erythrose 4-phosphate + beta-D-fructose 6-phosphate [RHEA:17053]
  Location: Cytoplasm
  Function: Transaldolase involved in the non-oxidative phase in the pentose phosphate pathway. Catalyzes the reversible conversion of sedoheptulose-7-phosphate and D-glyceraldehyde 3-phosphate into erythrose-4-phosphate and beta-D-fructose 6-phosphate. Transaldolase is important for the balance of metabolites in the pentose-phosphate pathway.
  Evidence for the pathway: by sequence model

Pathway: pentose phosphate pathway (carbohydrate degradation) in Ruegeria sp. (strain TM1040) (Silicibacter sp.).
